hidrolisis Pi in Piscirickettsia salmonis
Subsystem of Fuentealb2016 - Genome-scale metabolic reconstruction (iPF215) of Piscirickettsia salmonis LF-89 (BioModels MODEL1610250000), a genome-scale metabolic model of Piscirickettsia salmonis. It holds 1 reaction and 1 gene.

1. Pyrophosphate phosphohydrolase (rxn00001_c0), EC 3.6.1.1
   PPi (cpd00012_c0_c) + H2O (cpd00001_c0_c) => 2 H+ (cpd00067_c0_c) + 2 Phosphate (cpd00009_c0_c)  (cytoplasm)
   Genes: 0000000.0.peg.330